MNXR163608: 1H-pyrrole-2-carbonyl-[peptidyl-carrier protein]:FADH2 oxidoreductase (brominating)

Reaction: 3 FADH2 (MNXM1105762) + 3 O2 (MNXM735438) + 3 bromide (MNXM740736) + Pyrrole-2-carbonyl-[pcp] (MNXM7724) = 3 FAD (MNXM1364149) + 3,4,5-Tribromo-1H-pyrrole-2-carbonyl-[peptidyl-carrier protein] (MNXM743698) + 6 H2O (WATER)
Not balanced or not checked.
Compounds:
- FADH2 (MNXM1105762; chebi:58307), C27H33N9O15P2, charge -2, SMILES CC1=CC2=C(C=C1C)N(C[C@H](O)[C@H](O)[C@H](O)COP(=O)([O-])OP(=O)([O-])OC[C@H]1O[C@@H](N3C=NC4=C3N=CN=C4N)[C@H](O)[C@@H]1O)C1=C(N2)C(=O)NC(=O)N1
- O2 (MNXM735438; chebi:15379), O2, charge 0, SMILES O=O
- bromide (MNXM740736; chebi:15858), Br, charge -1, SMILES [Br-]
- Pyrrole-2-carbonyl-[pcp] (MNXM7724; keggC:C12483), C5H4NOS*, charge 0, SMILES [*]SC(=O)C1=CC=CN1
- FAD (MNXM1364149; chebi:57692), C27H33N9O15P2, charge 0, SMILES CC1=CC2=C(C=C1C)N(C[C@H](O)[C@H](O)[C@H](O)COP(=O)(O)OP(=O)(O)OC[C@H]1O[C@@H](N3C=NC4=C3N=CN=C4N)[C@H](O)[C@@H]1O)C1=NC(=O)NC(=O)C1=N2
- 3,4,5-Tribromo-1H-pyrrole-2-carbonyl-[peptidyl-carrier protein] (MNXM743698; keggC:C21864), C5HBr3NOS*, charge 0, SMILES [*]SC(=O)C1=C(Br)C(Br)=C(Br)N1
- H2O (WATER; mnx:WATER), H2O, charge 0, SMILES [H]O[H]
EC numbers: 1.14.19.57 (1H-pyrrole-2-carbonyl-[peptidyl-carrier protein] brominase)

The same reaction in each source database:
- KEGG R12030 (1H-pyrrole-2-carbonyl-[peptidyl-carrier protein]:FADH2 oxidoreductase (brominating)): Pyrrole-2-carbonyl-[pcp] + 3 FADH2 + 3 Bromide + 3 Oxygen <=> 3,4,5-Tribromo-1H-pyrrole-2-carbonyl-[peptidyl-carrier protein] + 3 FAD + 6 H2O
